Data on one enzyme class from the literature (BRENDA)
Reaction: N-acyl-D-glucosamine 6-phosphate = N-acyl-D-mannosamine 6-phosphate
Substrates and products in Enterobacter cloacae: N-acetyl-D-glucosamine 6-phosphate -> N-acetyl-D-mannosamine 6-phosphate [Ghosh 1966, Ghosh 1965]; N-Acyl-D-glucosamine 6-phosphate -> N-Acyl-D-mannosamine 6-phosphate [Ghosh 1966, Ghosh 1965]; N-Glycolyl-D-glucosamine 6-phosphate -> N-Glycolyl-D-mannosamine 6-phosphate [Ghosh 1965]
KM in Enterobacter cloacae: 1.6 mM for N-acetylglucosamine 6-phosphate [Ghosh 1966, Ghosh 1965]; 2.4 mM for N-acetylmannosamine 6-phosphate [Ghosh 1966, Ghosh 1965]
Specific activity in Enterobacter cloacae: 478 µmol/min/mg [Ghosh 1966]
Source tissue in Enterobacter cloacae: culture condition:N-acetyl-D-glucosamine-grown cell (no activity in cells grown on glucose medium) [Ghosh 1965]; culture condition:N-acetyl-D-mannosamine-grown cell (no activity in cells grown on glucose medium) [Ghosh 1965]
pH optimum in Enterobacter cloacae: 7.6 [Ghosh 1966, Ghosh 1965]
pH range in Enterobacter cloacae: 7-8.4 (about 50% of maximal activity at pH 7.0 and 8.4) [Ghosh 1966]
Stability in Enterobacter cloacae: not stable to freezing and thawing, nor to dialysis [Ghosh 1966]
Storage in Enterobacter cloacae: 0°C, 1 week, most of the activity is lost [Ghosh 1966]
Natural substrates and products in Staphylococcus aureus: N-acetyl-D-mannosamine-6-phosphate <=> N-acetyl-D-glucosamine-6-phosphate [North 2014]
Function in Staphylococcus aureus: metabolism (the Nan-Nag cluster of genes encodes enzymes that scavenge sialic acid from the host, transport it into the bacterial cell and degrade it via a series of reactions into fructose-6-phosphate. This pathway has been documented in several bacterial pathogens. The N-acetylmannosamine-6-phosphate 2-epimerase NanE is part of the sialic acid catabolism) [North 2014]; structure comparison with the enzyme structure, PDB ID 1y0e, overview [North 2014]
Crystal structure in Staphylococcus aureus: purified recombinant enzyme, sitting drop vapour diffusion method, mixing of 0.0015 ml of 10 mg/ml protein in 20 mM Tris-HCl, pH 8.0, with 0.0015 ml of crystallization solution containing 1 M trisodium citrate, 0.1 M sodium cacodylate, pH 6.5, 1 day, 8°C, X-ray diffraction structure determination and analysis at 1.84 A resolution, molecular replacement using monomeric enzyme structure, PDB ID 1y0e, as search template [North 2014]
Cloning in Staphylococcus aureus: gene nanE, recombinant expression in Escherichia coli strain BL21(DE3) [North 2014]
Purification in Staphylococcus aureus: recombinant enzyme from Escherichia coli strain BL21(DE3) by anion exchange and hydrophobic interaction chromatography, followed by gel filtration, and ultrafiltration [North 2014]
Natural substrates and products in Neisseria meningitidis: N-acetyl-D-glucosamine 6-phosphate -> N-acetyl-D-mannosamine 6-phosphate (first step in capsule polysaccharide biosynthesis) [Petersen 2000]
Substrates and products in Neisseria meningitidis: no activity with N-acetyl-glucosamine [Petersen 2000]; N-acetyl-D-glucosamine 6-phosphate -> N-acetyl-D-mannosamine 6-phosphate [Petersen 2000]
Natural substrates and products in Bos taurus: D-glucuronic acid -> L-iduronic acid [Maccarana 2006]
Source tissue in Bos taurus: spleen [Maccarana 2006]
Natural substrates and products in Neisseria meningitidis B: N-acetyl-D-glucosamine 6-phosphate -> N-acetyl-D-mannosamine 6-phosphate (first step in capsule polysaccharide biosynthesis) [Petersen 2000]
Substrates and products in Neisseria meningitidis B: no activity with N-acetyl-glucosamine [Petersen 2000]; N-acetyl-D-glucosamine 6-phosphate -> N-acetyl-D-mannosamine 6-phosphate [Petersen 2000]
Natural substrates and products in Staphylococcus aureus USA300: N-acetyl-D-mannosamine-6-phosphate <=> N-acetyl-D-glucosamine-6-phosphate [North 2014]

Enzyme: EC 5.1.3.9: N-acylglucosamine-6-phosphate 2-epimerase.
Class: Isomerases > Racemases and epimerases > Acting on carbohydrates and derivatives
Synonyms: Epimerase, acylglucosamine phosphate 2-, Acylglucosamine-6-phosphate 2-epimerase, Acylglucosamine phosphate 2-epimerase, GlcNAc-6P-2-epimerase, chondroitin-glucuronate C5-epimerase, DS epimerase, N-acetylmannosamine-6-phosphate 2-epimerase, nanE
BRENDA pathways: metabolism of amino sugars and derivatives
KEGG pathways: Amino sugar and nucleotide sugar metabolism
MetaCyc pathways: N-acetylneuraminate and N-acetylmannosamine degradation I
Protein in Enterobacter cloacae: studied in [Ghosh 1966, Ghosh 1965]
Protein in Staphylococcus aureus: nanE (A8YZE2) (methicillin-resistant) [North 2014]
Names used in Staphylococcus aureus: N-acetylmannosamine-6-phosphate 2-epimerase [North 2014]; nanE [North 2014]
Protein in Neisseria meningitidis: studied in [Petersen 2000]
Names used in Neisseria meningitidis: GlcNAc-6P-2-epimerase [Petersen 2000]
Protein in Bos taurus: studied in [Maccarana 2006]
Names used in Bos taurus: chondroitin-glucuronate C5-epimerase [Maccarana 2006]; DS epimerase [Maccarana 2006]
Protein in Neisseria meningitidis B: studied in [Petersen 2000]
Protein in Staphylococcus aureus USA300: nanE (A8YZE2) (methicillin-resistant) [North 2014]

References:
[Ghosh 1966] Ghosh, S.; Roseman, S. N-Acylglucosamine 6-phosphate 2-epimerase (1966), Methods Enzymol., 8, 185-191.
[Ghosh 1965] Ghosh, S.; Roseman, S. The sialic acids. IV. N-Acyl-D-glucosamine 6-phosphate 2-epimerase (1965), J. Biol. Chem., 240, 1525-1530.
[Petersen 2000] Petersen, M.; Fessner, W.D.; Frosch, M.; Luneberg, E. The siaA gene involved in capsule polysaccharide biosynthesis of Neisseria meningitidis B codes for N-acylglucosamine-6-phosphate 2-epimerase activity (2000), FEMS Microbiol. Lett., 184, 161-164.
[Maccarana 2006] Maccarana, M.; Olander, B.; Malmstroem, J.; Tiedemann, K.; Aebersold, R.; Lindahl, U.; Li, J.P.; Malmstroem, A. Biosynthesis of dermatan sulfate: chondroitin-glucuronate C5-epimerase is identical to SART2 (2006), J. Biol. Chem., 281, 11560-11568.
[North 2014] North, R.; Kessans, S.; Griffin, M.; Watson, A.; Fairbanks, A.; Dobson, R. Cloning, expression, purification, crystallization and preliminary X-ray diffraction analysis of N-acetylmannosamine-6-phosphate 2-epimerase from methicillin-resistant Staphylococcus aureus (2014), Acta Crystallogr. Sect. F, 70, 650-655 .